Glycan-mediated modification of the immune response
Glycan-mediated modification of the immune response. Caroline B. Madsen, et al. Oncoimmunology. 2013 Apr 1;2(4):e23659. PMC3654590

Figure 1. Uptake, processing and presentation of a GalNAc-glycosylated antigen in dendritic cells. Antigen-presenting cells are armed with a variety of receptors that bind specific carbohydrates (ligands), including MGL (GalNAc), DC-SIGN (high mannose/Lewis structures), dectin 1 (β1–3-glucan), dectin 2 (high mannose), mannose receptor (mannose and fucose), Langerin (mannose and fucose) and DEC205 (ligand not yet identified with certainty). The addition of GalNAc moieties to a mucin 1 (MUC1)-targeting vaccine may potentiate dendritic cell (DC) uptake and increase MHC class II presentation, most likely through the normal antigen presentation pathway. However, it is not clear how GalNAc-modified peptides are cross-presented on MHC class I molecules. When processed correctly, small glycan moieties have been shown to fit into the MHC class I peptide-binding groove, eliciting an MHC class I-restricted, glycopeptide-specific, CD8+ T-cell response. However, the pathways leading from the uptake of GalNAc-glycosylated antigens to their proteasomal processing and cross-presentation on MHC class I molecules are not well characterized. Antigen processing in the proteasome might also be negatively affected by GalNAc glycosylation, depending on the location of the GalNAc residues. Conjugation and the choice of a linker region can cause steric hindrance, potentially interfering with antigen processing via the MHC class I pathway. Indeed, GalNAc-modified antigens appear to preferentially generate CD4+ T-cell responses, resulting in increased activation of CD4+ T cells at the expenses of their CD8+ counterparts.
